Glutathione reductase, mitochondrial (GSR, UniProt P00390)

Organism: Homo sapiens
Cofactors: FAD
EC: 1.8.1.7
Copies in the complex: 2

Function
Maintains high levels of reduced glutathione in the cytosol.

Reactions catalysed
Oxidized glutathione + NADPH <=> 2 Glutathione + NADP